Ephrin type-A receptor 7 (gene EPHA7, UniProt Q15375, HMDBP01326, locus 6q16.1); also called EHK-3, EK11, EPH homology kinase 3, EPH-like kinase 11, hEK11

Organism: Homo sapiens
Type: enzyme
EC: 2.7.10.1
Location: Membrane; Single-pass type I membrane protein
General function: Involved in ephrin receptor activity
Specific function: Receptor for members of the ephrin-A family. Binds to ephrin-A1, -A2, -A3, -A4 and -A5
Domains: SAM_2 (PF07647), Pkinase_Tyr (PF07714), Ephrin_lbd (PF01404), fn3 (PF00041), GCC2_GCC3 (PF07699)

Associated metabolites:
Adenosine triphosphate; ADP

Gene Ontology:
Component: cell part; integral to plasma membrane; membrane; membrane part; intrinsic to membrane; integral to membrane
Function: protein binding; protein kinase activity; protein tyrosine kinase activity; transmembrane receptor protein tyrosine kinase activity; ephrin receptor activity; adenyl nucleotide binding; transferase activity; transferase activity, transferring phosphorus-containing groups; kinase activity; nucleoside binding; catalytic activity; binding; purine nucleoside binding; adenyl ribonucleotide binding; atp binding
Process: enzyme linked receptor protein signaling pathway; transmembrane receptor protein tyrosine kinase signaling pathway; metabolic process; protein amino acid phosphorylation; phosphorylation; cell surface receptor linked signaling pathway; signaling pathway; signaling; phosphate metabolic process; phosphorus metabolic process; cellular metabolic process

References:
PMID 14574404, PMID 14702039, PMID 15489334, PMID 16959974, PMID 17389395, PMID 17344846, PMID 7898931